Curated chemical-gene interactions, Comparative Toxicogenomics Database
Organism: Caenorhabditis elegans

The compound results in increased expression of mRNA:
- acs-2, alh-5, anmt-3, asm-2, asp-17, asp-8, B0024.4, B0294.1, B0507.8, bath-46, bcmo-1, best-1, C06E4.8, C08E3.1, C08E8.4, C08F11.3, C13A2.9, C18A11.1, C25H3.10, C29F3.7, C29F7.1, C29F7.2, C32F10.4, C50F7.5, cdf-2, cest-4, cest-5.2, chil-21, cld-9, clec-12, clec-15, clec-209, clec-210, clec-55, clec-61, clec-82, col-158, col-163, col-164, col-183, col-43, col-72, comt-4, comt-5, cpr-2, cpr-3, cror-2, cyp-13A11, cyp-13A4, cyp-13A5, cyp-13A6, cyp-13A7, cyp-14A4, cyp-33C2, cyp-33C4, cyp-33C5, cyp-33C6, cyp-33C7, cyp-33E2, cyp-33E3, cyp-34A9, dct-7, ddn-1, drd-50, droe-8, egc-3, F01D5.5, F02A9.1, F07G11.1, F11A5.15, F15B9.6, F19C7.2, F19C7.4, F22B7.9, F23B2.10, F26F2.1, F26F2.3, F26F2.4, F42C5.3, F42G8.8, F43C11.8, F44E5.4, F44E7.5, F45D11.1, F45D11.14, F46B3.1, F47H4.2, F48C1.9, F49E12.10, F49F1.7, F49H6.5, F52E1.5, F53B2.8, F53H2.1, F54B8.4, F55H12.2, F56A4.5, F56C3.9, F57B9.3, F57G4.1, far-3, far-7, fbxa-158, fbxa-163, fbxa-164, fbxa-182, fbxa-73, fbxc-58, galt-1, gbh-2, ges-1, grl-17, grl-19, grl-23, grl-25, gst-15, gst-19, gst-24, gst-33, gst-38, gst-9, H06H21.8, hrg-7, hsp-16.11, hsp-16.2, hsp-16.41, hsp-16.48, hsp-17, hsp-70, ilys-3, ilys-6, ins-7, irg-4, K02E2.7, K04F1.9, K09D9.1, K12D9.1, M01G12.9, math-34, math-5, mbug-1, mfsd-13.2, mfsd-8.5, mrp-3, mtl-1, mtl-2, mul-1, mxl-3, nceh-1, nhr-206 (PMID 17592649)
- npa-1, nssp-90, numr-1, oac-14, oac-6, pals-2, pals-27, pals-28, pals-29, pals-3, pals-32, pals-33, pals-38, pals-39, pals-6, pals-7, pals-8, PDB1.1, pgp-1, pgp-8, pgp-9, plpp-1.2, pqn-92, pud-1.2, pud-2.1, pud-3, pud-4, R119.3, rrf-2, semo-1, skr-5, slc-17.6, spp-2, sqst-3, sysm-1, T01D3.6, T06A4.3, T08E11.1, T08G5.1, T12D8.5, T16G1.5, T16G1.6, T26F2.2, T28A11.19, thn-1, thn-2, thn-3, thn-5, ttm-1, ttr-23, txt-3, ugt-1, ugt-16, ugt-2, ugt-41, ugt-62, W01A11.1, W03G1.5, W06G6.11, W09G12.7, Y105C5A.12, Y110A2AL.2, Y39G8B.7, Y45F10D.6, Y46G5A.20, Y47H10A.3, Y47H10A.5, Y58A7A.5, Y6E2A.5, Y75B8A.28, ZC196.4, ZC204.12, ZC204.13, ZK742.3 (PMID 17592649)
- C49A9.9, C49C3.9, col-178, dct-17, epg-5, grk-2, icd-1, istr-1, nap-1, NAP1, parg-1, pigv-1, pyc-1, R119.5, rpl-15, W03C9.5, Y49E10.18 (PMID 9822667)
- dap-3, nhr-162, nhr-268, R02E12.4, wnk-1 (PMID 20331876)
- cdr-1, cdr-2, cdr-3, cdr-4 (PMID 15652154)
- C10G11.8 (PMID 21676746)
- numr-2 (PMID 20501697)

The compound results in decreased expression of mRNA:
- aagr-2, acdh-1, acdh-2, acox-1.2, acox-1.3, acox-1.5, argk-1, C02B10.6, C23H5.8, C24B9.3, clc-24, clec-47, clec-51, clec-70, col-120, col-133, dct-16, dhs-26, drd-1, F21C10.9, F25B4.8, F56A4.3, F58E6.4, folt-2, gba-4, gcsh-1, hach-1, ilys-5, lys-10, lys-4, lys-5, lys-6, nep-13, nit-1, papl-1, pmp-5, ppat-1, smz-1, T05E12.6, T15B7.1, T22B7.7, T23F11.2, T24B8.3, ugt-31, vit-1, W07A12.8, Y48E1B.8, Y66D12A.13 (PMID 17592649)
- athp-1, cdh-5, nas-18, nhr-274 (PMID 20331876)
- nhr-218, nhr-58 (PMID 21676746)
- cdr-6 (PMID 15652154)

The compound affects the expression of mRNA:
- mtl-1, mtl-2 (PMID 20331876)
- B0035.13 (PMID 17592649)

The compound affects the localization of protein:
- hsf-1, numr-1 (PMID 20501697)
- daf-16 (PMID 38790689)

The compound results in decreased expression of protein:
- daf-2 (PMID 38790689)

Interactions in context:
- AGE-1 gene mutant form results in decreased susceptibility to the compound (PMID 28366735)
- AGE-1 protein affects the reaction [RGS-1 gene mutant form results in decreased susceptibility to the compound] (PMID 28366735)
- AGE-1 protein affects the susceptibility to the compound (PMID 38790689)
- RGS-1 protein affects the reaction [AGE-1 gene mutant form results in decreased susceptibility to the compound] (PMID 28366735)
- B0024.4 affects the susceptibility to the compound (PMID 17592649)
- B0035.13 results in decreased susceptibility to the compound (PMID 17592649)
- BCMO-1 results in decreased susceptibility to the compound (PMID 17592649)
- BCMO-2 affects the susceptibility to the compound (PMID 17592649)
- C29F7.2 results in decreased susceptibility to the compound (PMID 17592649)
- CDR-1 results in decreased susceptibility to the compound (PMID 17592649)
- CDR-2 protein affects the susceptibility to the compound (PMID 38790689)
- CDR-2 protein affects the susceptibility to [the compound co-treated with sulforaphane] (PMID 38790689)
- CDR-4 results in decreased susceptibility to the compound (PMID 17592649)
- CHIL-21 results in decreased susceptibility to the compound (PMID 17592649)
- CLEC-12 results in decreased susceptibility to the compound (PMID 17592649)
- CLEC-15 results in decreased susceptibility to the compound (PMID 17592649)
- CLEC-210 results in decreased susceptibility to the compound (PMID 17592649)
- COMT-5 results in decreased susceptibility to the compound (PMID 17592649)
- CYP-13A4 results in decreased susceptibility to the compound (PMID 17592649)
- CYP-13A5 affects the susceptibility to the compound (PMID 17592649)
- CYP-13A6 results in decreased susceptibility to the compound (PMID 17592649)
- CYP-33C5 results in decreased susceptibility to the compound (PMID 17592649)
- CYP-33C7 results in decreased susceptibility to the compound (PMID 17592649)
- DAF-16 protein affects the reaction [RGS-1 gene mutant form results in decreased susceptibility to the compound] (PMID 28366735)
- DAF-16 protein affects the susceptibility to the compound (PMID 38790689)
- DAF-16 protein affects the susceptibility to [the compound co-treated with sulforaphane] (PMID 38790689)
- DAF-16 results in decreased susceptibility to the compound (PMID 20501697)
- sulforaphane promotes the reaction [the compound affects the localization of DAF-16 protein] (PMID 38790689)
- [the compound co-treated with sulforaphane] promotes the reaction [Dimethyl Sulfoxide results in decreased expression of DAF-2 protein] (PMID 38790689)
- [sulforaphane co-treated with Dimethyl Sulfoxide] promotes the reaction [the compound results in decreased expression of DAF-2 protein] (PMID 38790689)
- DROE-8 results in decreased susceptibility to the compound (PMID 17592649)
- EGC-3 results in decreased susceptibility to the compound (PMID 17592649)
- F42C5.3 results in decreased susceptibility to the compound (PMID 17592649)
- F44E5.4 results in decreased susceptibility to the compound (PMID 17592649)
- F49H6.5 results in decreased susceptibility to the compound (PMID 17592649)
- F53H2.1 results in decreased susceptibility to the compound (PMID 17592649)
- FBXA-158 results in decreased susceptibility to the compound (PMID 17592649)
- FBXA-163 results in decreased susceptibility to the compound (PMID 17592649)
- GST-19 affects the susceptibility to the compound (PMID 17592649)
- GST-38 affects the susceptibility to the compound (PMID 17592649)
- GST-9 affects the susceptibility to the compound (PMID 17592649)
- HMT-1 gene mutant form results in increased susceptibility to the compound (PMID 31053883)
- HSP-16.11 results in decreased susceptibility to the compound (PMID 17592649)
- HSP-16.2 results in decreased susceptibility to the compound (PMID 17592649)
- HSP-16.41 results in decreased susceptibility to the compound (PMID 17592649)
- K09D9.1 results in decreased susceptibility to the compound (PMID 17592649)
- KEL-8 results in decreased susceptibility to the compound (PMID 17592649)
- MEK-1 affects the reaction [KEL-8 results in decreased susceptibility to the compound] (PMID 17592649)
- MEV-1 protein affects the susceptibility to the compound (PMID 38790689)
- MFSD-13.2 affects the susceptibility to the compound (PMID 17592649)
- MTL-1 affects the susceptibility to the compound (PMID 17592649)
- MTL-2 protein affects the susceptibility to the compound (PMID 38790689)
- MTL-2 results in decreased susceptibility to the compound (PMID 17592649)
- MUL-1 results in decreased susceptibility to the compound (PMID 17592649)
- NUMR-1 results in decreased susceptibility to the compound (PMID 20501697)
- NUMR-2 results in decreased susceptibility to the compound (PMID 20501697)
- OAC-14 results in decreased susceptibility to the compound (PMID 17592649)
- PALS-3 results in decreased susceptibility to the compound (PMID 17592649)
- PALS-33 results in decreased susceptibility to the compound (PMID 17592649)
- PLPP-1.2 results in decreased susceptibility to the compound (PMID 17592649)
- PUD-4 results in decreased susceptibility to the compound (PMID 17592649)
- RGS-1 gene mutant form results in decreased susceptibility to the compound (PMID 28366735)
- SKN-1 protein alternative form affects the susceptibility to the compound (PMID 38790689)
- SKN-1 protein alternative form affects the susceptibility to [the compound co-treated with sulforaphane] (PMID 38790689)
- [the compound results in increased abundance of Cadmium] which results in decreased activity of SOD1 protein (PMID 33774064)
- SQST-3 results in decreased susceptibility to the compound (PMID 17592649)
- T08E11.1 affects the susceptibility to the compound (PMID 17592649)
- T12D8.5 results in decreased susceptibility to the compound (PMID 17592649)
- T16G1.6 affects the susceptibility to the compound (PMID 17592649)
- THN-3 results in decreased susceptibility to the compound (PMID 17592649)
- TTM-1 results in decreased susceptibility to the compound (PMID 17592649)
- UGT-1 affects the susceptibility to the compound (PMID 17592649)
- UGT-62 results in decreased susceptibility to the compound (PMID 17592649)
- W01A11.1 results in decreased susceptibility to the compound (PMID 17592649)

Effects on cell and tissue processes:
- the compound results in decreased cellular respiration, in Mitochondria (PMID 38790689)
- sulforaphane inhibits the reaction [the compound results in decreased cellular respiration], in Mitochondria (PMID 38790689)
- the compound results in decreased determination of adult lifespan (PMID 38790689)
- sulforaphane inhibits the reaction [the compound results in decreased determination of adult lifespan] (PMID 38790689)
- the compound results in decreased growth (PMID 38790689)
- sulforaphane inhibits the reaction [the compound results in decreased growth] (PMID 38790689)
- the compound results in decreased larval locomotory behavior (PMID 38790689)
- sulforaphane inhibits the reaction [the compound results in decreased larval locomotory behavior] (PMID 38790689)
- [the compound affects regulation of mitochondrial membrane potential] which results in increased mitochondrial depolarization, in Mitochondria (PMID 38790689)
- the compound results in increased mitochondrial depolarization, in Mitochondria (PMID 38790689)
- sulforaphane inhibits the reaction [[the compound affects regulation of mitochondrial membrane potential] which results in increased mitochondrial depolarization], in Mitochondria (PMID 38790689)
- sulforaphane inhibits the reaction [the compound results in increased mitochondrial depolarization], in Mitochondria (PMID 38790689)
- [HMT-1 gene mutant form results in increased susceptibility to the compound] which results in decreased multicellular organism development, in Animal Structures (PMID 31053883)
- the compound affects protein import into nucleus, in Cell Nucleus (PMID 38790689)
- [the compound affects protein import into nucleus] which results in increased import of DAF-16 protein, in Cell Nucleus (PMID 38790689)
- sulforaphane promotes the reaction [[the compound affects protein import into nucleus] which results in increased import of DAF-16 protein], in Cell Nucleus (PMID 38790689)
- the compound results in increased reactive oxygen species metabolic process, in Intracellular Space (PMID 38790689)
- the compound results in increased reactive oxygen species metabolic process, in Mitochondria (PMID 38790689)
- [the compound results in increased reactive oxygen species metabolic process] which results in increased abundance of Reactive Oxygen Species, in Intracellular Space (PMID 38790689)
- [the compound results in increased reactive oxygen species metabolic process] which results in increased abundance of Reactive Oxygen Species, in Mitochondria (PMID 38790689)
- sulforaphane inhibits the reaction [[the compound results in increased reactive oxygen species metabolic process] which results in increased abundance of Reactive Oxygen Species], in Mitochondria (PMID 38790689)
- the compound affects regulation of mitochondrial membrane potential, in Mitochondria (PMID 38790689)

Compound: Cadmium Chloride (MeSH D019256)
